Biosynthesis of sordarin in Sordaria araneosa

Organism: Sordaria araneosa (NCBI taxon 573841)
Biosynthetic class: PKS
Locus: LC079035.1
Annotation: completeness unknown, quality questionable.

Compounds
- sordarin: C27H40O8, 492.2723 Da; SMILES C[C@@H]1CC[C@@H]2[C@@H]1C[C@@]3([C@@H]4C[C@]2([C@]3(C(=C4)C(C)C)C(=O)O)C=O)CO[C@H]5[C@H]([C@@H]([C@@H]([C@H](O5)C)OC)O)O; bioactivity: antifungal at 0.001 µg/mL; database ids pubchem:485851

Genes, in cluster order
- BAV32140.1: hypothetical protein. predicted role: biosynthetic, additional
- BAV32141.1: hypothetical protein
- BAV32142.1: putative alpha-ketoglutarate-dependent taurine dioxygenase protein. predicted role: biosynthetic, additional; domain order TauD
- BAV32143.1: hypothetical protein
- BAV32144.1: hypothetical protein
- sdnA (BAV32145.1): terpene synthase. predicted role: biosynthetic; domains Terpene_synth_C
- sdnB (BAV32146.1): cytochrome P450 monooxygenase. predicted role: biosynthetic, additional; domains p450
- sdnC (BAV32147.1): geranylgeranyl diphosphate synthase. predicted role: biosynthetic, additional
- sdnD (BAV32148.1): methyltransferase
- sdnE (BAV32149.1): cytochrome P450 monooxygenase. predicted role: biosynthetic, additional; domains p450
- sdnF (BAV32150.1): cytochrome P450 monooxygenase. predicted role: biosynthetic, additional; domains p450
- sdnG (BAV32151.1): hypothetical protein
- sdnH (BAV32152.1): cytochrome P450 monooxygenase. predicted role: biosynthetic, additional; domains p450
- sdnI (BAV32153.1): GDP-mannose 4,6-dehydratase. predicted role: biosynthetic, additional; domains RmlD_sub_bind, Polysacc_synt_2
- sdnJ (BAV32154.1): glycosyltransferase. predicted role: biosynthetic, additional
- sdnK (BAV32155.1): short-chain dehydrogenase/reductase. predicted role: biosynthetic, additional
- sdnL (BAV32156.1): polyketide synthase. domain order cMT
- sdnM (BAV32157.1): LysR family regulatory protein
- sdnN (BAV32158.1): FAD dependent oxidoreductase. predicted role: other
- sdnO (BAV32159.1): polyketide synthase. predicted role: biosynthetic; domain order PKS_KS(Iterative-KS) - PKS_AT - PKS_DH - PKS_ER - PKS_KR - PKS_PP - cAT
- sdnP (BAV32160.1): hypothetical protein
- sdnQ (BAV32161.1): cytochrome P450 monooxygenase. predicted role: biosynthetic, additional; domains p450
- sdnR (BAV32162.1): beta-lactamase. predicted role: biosynthetic, additional
- sdnS (BAV32163.1): transcription factor
- sdnT (BAV32164.1): cytochrome P450 monooxygenase. predicted role: biosynthetic, additional; domains p450
- BAV32165.1: hypothetical protein
- BAV32166.1: hypothetical protein. predicted role: biosynthetic, additional
- BAV32167.1: hypothetical protein
- BAV32168.1: putative taurine catabolism dioxygenase TauD. predicted role: biosynthetic, additional; domain order TauD
- BAV32169.1: hypothetical protein
- BAV32170.1: hypothetical protein
- BAV32171.1: hypothetical protein. predicted role: biosynthetic, additional
- BAV32172.1: hypothetical protein. predicted role: biosynthetic, additional; domains Pyr_redox_2
- BAV32173.1: putative MFS sugar transporter. predicted role: transport

References: PMID 27072286, doi:10.1111/bph.15724